EC 4.2.3.74: presilphiperfolanol synthase (BRENDA)
Reaction: (2E,6E)-farnesyl diphosphate + H2O = presilphiperfolan-8beta-ol + diphosphate
Class: Lyases > Carbon-oxygen lyases > Acting on phosphates
Synonyms: BOT2, PSPS
MetaCyc pathways: botrydial biosynthesis

Protein in Botrytis cinerea: studied in [Pinedo 2008, Wang 2009]
Substrates and products in Botrytis cinerea: (2E,6E)-farnesyl diphosphate + H2O -> presilphiperfolan-8beta-ol + diphosphate [Pinedo 2008, Wang 2009]; the BOT2 protein is a sesquiterpene synthase [Pinedo 2008]; the conversion of (2E,6E)-farnesyl diphosphate to presilphiperfolan-8beta-ol involves initial formation of the humulyl cation which then cyclizes to the 2-epicaryophyllenyl ion. Following ring expansion and further cyclization, the resultant tricyclic cation undergoes a 1,3-hydride shift to generate the presilphiperfolan-8-yl cation which is then quenched by capture of water to give presilphiperfolan-8beta-ol [Wang 2009]
Metals and ions in Botrytis cinerea: Mg2+ (the BOT2 protein has both of the two strictly conserved active-site motifs that are essential to binding of three Mg2+ cations) [Pinedo 2008]; Mg2+ (required) [Wang 2009]
KM in Botrytis cinerea: 0.00604 mM for (2E,6E)-farnesyl diphosphate (recombinant enzyme, in 50 mM PIPES, 10 mM MgCl2, 100 mM NaCl, pH 7.0, at 30°C) [Pinedo 2008]
kcat in Botrytis cinerea: 3.23 s-1 for (2E,6E)-farnesyl diphosphate (recombinant enzyme, in 50 mM PIPES, 10 mM MgCl2, 100 mM NaCl, pH 7.0, at 30°C) [Pinedo 2008]
Function in Botrytis cinerea: malfunction (Botrytis cinerea BOT2 deletion mutants are blocked in the first step of botrydial biosynthesis) [Pinedo 2008]; metabolism (BOT2 is required for the first step of botrydial biosynthesis) [Pinedo 2008]; malfunction (inactivation of the BOT2 gene results in strain-dependent loss of virulence) [Wang 2009]; metabolism (the BOT2 gene encodes the sesquiterpene synthase that is responsible for the committed step in the biosynthesis of botrydial) [Wang 2009]
Cloning in Botrytis cinerea: expressed in Escherichia coli BL21(DE3) cells [Pinedo 2008]
Purification in Botrytis cinerea: Ni-NTA column chromatography [Pinedo 2008]
Names used in Botrytis cinerea: BOT2 [Pinedo 2008, Wang 2009]; PSPS [Wang 2009]

References:
[Pinedo 2008] Pinedo, C.; Wang, C.; Pradier, J.; Dalmais, B.; Choquer, M.; Le, P.P.; Morgant, G.; Collado, I.G.; Cane, D.E.; Viaud, M. Sesquiterpene synthase from the botrydial biosynthetic gene cluster of the phytopathogen Botrytis cinerea (2008), ACS Chem. Biol., 3, 791-801.
[Wang 2009] Wang, C.; Hopson, R.; Lin, X.; Cane, D. Biosynthesis of the sesquiterpene botrydial in Botrytis cinerea. Mechanism and stereochemistry of the enzymatic formation of presilphiperfolan-8beta-ol (2009), J. Am. Chem. Soc., 131, 8360-8361.